3-HYDROXY-DOCOSAPENTAENOYL-ACP (cpd22015) in ModelSEED biochemistry

formula C36H58N3O10PR2S, charge 0; SMILES *[NH2+][C@@H](COP(=O)([O-])OCC(C)(C)[C@@H](O)C(=O)NCCC(=O)NCCSC(=O)C[C@H](O)CCC/C=C\C/C=C\C/C=C\C/C=C\C/C=C\CC)C(*)=O

Synonyms: 3-hydroxy-docosapentaenoyl [acp]; a (3R)-3-hydroxy-docosapentaenoyl-[acp]; a (3R,7Z,10Z,13Z,16Z,19Z)-3-hydroxydocosa-7,10,13,16,19-pentaenoyl-[acp]

MetaCyc 3-HYDROXY-DOCOSAPENTAENOYL-ACP

Formed in:
- NADPH + H+ + 3-OXO-EICOSAPENTAENOYL-ACP <=> NADP + 3-HYDROXY-DOCOSAPENTAENOYL-ACP (rxn23310, EC 1.1.1.100)
Consumed in:
- 3-HYDROXY-DOCOSAPENTAENOYL-ACP <=> H2O + DOCOSAPENTAENOYL-2-ENOYL-ACP (rxn23311, EC 4.2.1.-)